Pathway: L-valine biosynthesis
Organism: Shewanella putrefaciens (strain CN-32 / ATCC BAA-453)

Class: Amino-acid biosynthesis

Sub-pathway: L-valine from pyruvate
Step 3 of 4: Dihydroxy-acid dehydratase, gene ilvD (Sputcn32_3612), UniProt A4YBI7, EC 4.2.1.9
  (2R)-2,3-dihydroxy-3-methylbutanoate => 3-methyl-2-oxobutanoate + H2O [RHEA:24809]
  (2R,3R)-2,3-dihydroxy-3-methylpentanoate => (S)-3-methyl-2-oxopentanoate + H2O [RHEA:27694]
  Cofactors: [2Fe-2S] cluster, Mg(2+)
  Function: Functions in the biosynthesis of branched-chain amino acids. Catalyzes the dehydration of (2R,3R)-2,3-dihydroxy-3-methylpentanoate (2,3-dihydroxy-3-methylvalerate) into 2-oxo-3-methylpentanoate (2-oxo-3-methylvalerate) and of (2R)-2,3-dihydroxy-3-methylbutanoate (2,3-dihydroxyisovalerate) into 2-oxo-3-methylbutanoate (2-oxoisovalerate), the penultimate precursor to L-isoleucine and L-valine, respectively.
  Evidence for the pathway: by sequence model
